2-Dehydro-3-deoxy-D-glucarate (cpd02439) in ModelSEED biochemistry

formula C6H6O7, charge -2, mass 190.0; SMILES O=C([O-])C(=O)C[C@H](O)[C@H](O)C(=O)[O-]; InChIKey QUURPCHWPQNNGL-OKKQSCSOSA-L

Synonyms: (2S,3S)-2,3-dihydroxy-5-oxohexanedioate; 2-dehydro-3-deoxy-D-glucarate dianion; 2-keto-3-deoxy-D-glucarate; 2-keto-3-deoxy-glucarate; 3-deoxy-D-erythro-hex-2-ulosarate; 3-deoxy-L-allo-hex-2-ulosarate

KEGG C03921; MetaCyc 2-KETO-3-DEOXY-D-GLUCARATE; ChEBI 58098

Formed in:
- Pyruvate + Tartronate semialdehyde <=> 2-Dehydro-3-deoxy-D-glucarate (rxn02346, EC 4.1.2.20)
- D-Glucarate <=> H2O + 2-Dehydro-3-deoxy-D-glucarate (rxn07845, EC 4.2.1.40)
- Glucarate => H2O + 2-Dehydro-3-deoxy-D-glucarate (rxn39884)